cyp1c1 (ZFIN:ZDB-GENE-050522-501)
GO-CAM causal activity model. Organism: Danio rerio.

Annotated activities:
- cyp1c1 has aromatase activity [direct assay: PMID 26231923]
- cyp1c1 has coumarin 7-hydroxylase activity [direct assay: PMID 26231923]
- cyp1c1 has testosterone 6-beta-hydroxylase activity [direct assay: PMID 26231923]